L-methionine biosynthesis via de novo pathway in Chlorobium luteolum (strain DSM 273 / BCRC 81028 / 2530) (Pelodictyon luteolum)

Class: Amino-acid biosynthesis

Sub-pathway: O-acetyl-L-homoserine from L-homoserine
Step 1 of 1: Homoserine O-acetyltransferase, gene metXA (Plut_0593), UniProt Q3B5A5, EC 2.3.1.31
  L-homoserine + acetyl-CoA = O-acetyl-L-homoserine + CoA [RHEA:13701]
  Location: Cytoplasm
  Evidence for the pathway: by sequence model
